MNXR201593: reaction in the MetaNetX namespace

Reaction: 6-(alpha-D-glucosaminyl)-(1-octadecanoyl,2-(9Z)-octadecenoyl-sn-glycero-3-phospho)-1D-myo-inositol [side 1] = 6-(alpha-D-glucosaminyl)-(1-octadecanoyl,2-(9Z)-octadecenoyl-sn-glycero-3-phospho)-1D-myo-inositol [side 2]
Mass and charge balanced. Transport between compartments.
Compounds:
- 6-(alpha-D-glucosaminyl)-(1-octadecanoyl,2-(9Z)-octadecenoyl-sn-glycero-3-phospho)-1D-myo-inositol (MNXM1377180; chebi:190691), C51H96NO17P, charge 0, SMILES CCCCCCCC/C=C\CCCCCCCC(=O)O[C@H](COC(=O)CCCCCCCCCCCCCCCCC)COP(=O)([O-])O[C@@H]1[C@H](O)[C@H](O)[C@@H](O)[C@H](O)[C@H]1O[C@H]1O[C@H](CO)[C@@H](O)[C@H](O)[C@H]1[NH3+]

The same reaction in each source database:
- Rhea 71495: 6-(alpha-D-glucosaminyl)-(1-octadecanoyl,2-(9Z)-octadecenoyl-sn-glycero-3-phospho)-1D-myo-inositol(in) = 6-(alpha-D-glucosaminyl)-(1-octadecanoyl,2-(9Z)-octadecenoyl-sn-glycero-3-phospho)-1D-myo-inositol(out)
